Target: CORIN
Organism: Homo sapiens
Identifier: Q9Y5Q5
Protein name: Atrial natriuretic peptide-converting enzyme

Regulation collected from pathway and interaction resources:
AR (Androgen receptor) regulates transcription of CORIN [HTRIdb; PMID 20610535]
HIF1A (Hypoxia-inducible factor 1-alpha) regulates transcription of CORIN [HTRIdb; PMID 19828020]

Intercellular roles and location: adhesion, cell adhesion, cell surface, cell surface enzyme, cell surface peptidase, ecm, intracellular, plasma membrane, secreted, transmembrane, transmembrane predicted